BCL6B (Homo sapiens): relations recorded in Comparative Toxicogenomics Database
Gene-to-gene relations here were derived automatically, often by joining two papers through a shared chemical. They need not mean that one gene acts on the other.

BCL6B has its expression controlled by NOG [PMID 27188386].
BCL6B is affected by CGP 52608 [PMID 28238834]; Resveratrol [PMID 23557933]; avobenzone [PMID 31016361]; benzo[a]pyrene [PMID 22316170, 27901495]; bis(2-ethylhexyl) phthalate [PMID 31163220]; cadmium atom [PMID 35301059]; cyclosporin A [PMID 27989131]; dorsomorphin [PMID 27188386]; folic acid [PMID 21867686]; nickel atom [PMID 25583101]; niclosamide [PMID 36318118]; phenylmercury acetate [PMID 26272509, 27188386]; thimerosal [PMID 27188386]; valproic acid [PMID 17292431, 25064622, 25979313, 28001369].
BCL6B is in a complex with RORA.